UDP-N-acetyl-alpha-D-glucosamine biosynthesis in Limosilactobacillus reuteri subsp. reuteri (strain JCM 1112) (Lactobacillus reuteri)

Class: Nucleotide-sugar biosynthesis

Sub-pathway: N-acetyl-alpha-D-glucosamine 1-phosphate from alpha-D-glucosamine 6-phosphate (route II)
Step 2 of 2: Bifunctional protein GlmU, gene glmU (LAR_0211), UniProt B2G5J5, EC 2.7.7.23, 2.3.1.157
  alpha-D-glucosamine 1-phosphate + acetyl-CoA = N-acetyl-alpha-D-glucosamine 1-phosphate + CoA + H(+) [RHEA:13725]
  N-acetyl-alpha-D-glucosamine 1-phosphate + UTP + H(+) = UDP-N-acetyl-alpha-D-glucosamine + diphosphate [RHEA:13509]
  Cofactors: Mg(2+)
  Location: Cytoplasm
  Function: Catalyzes the last two sequential reactions in the de novo biosynthetic pathway for UDP-N-acetylglucosamine (UDP-GlcNAc). The C-terminal domain catalyzes the transfer of acetyl group from acetyl coenzyme A to glucosamine-1-phosphate (GlcN-1-P) to produce N-acetylglucosamine-1-phosphate (GlcNAc-1-P), which is converted into UDP-GlcNAc by the transfer of uridine 5-monophosphate (from uridine 5-triphosphate), a reaction catalyzed by the N-terminal domain.
  Evidence for the pathway: by sequence model

Sub-pathway: UDP-N-acetyl-alpha-D-glucosamine from N-acetyl-alpha-D-glucosamine 1-phosphate
Step 1 of 1: Bifunctional protein GlmU, gene glmU (LAR_0211), UniProt B2G5J5, EC 2.7.7.23, 2.3.1.157
  alpha-D-glucosamine 1-phosphate + acetyl-CoA = N-acetyl-alpha-D-glucosamine 1-phosphate + CoA + H(+) [RHEA:13725]
  N-acetyl-alpha-D-glucosamine 1-phosphate + UTP + H(+) = UDP-N-acetyl-alpha-D-glucosamine + diphosphate [RHEA:13509]
  Cofactors: Mg(2+)
  Location: Cytoplasm
  Function: Catalyzes the last two sequential reactions in the de novo biosynthetic pathway for UDP-N-acetylglucosamine (UDP-GlcNAc). The C-terminal domain catalyzes the transfer of acetyl group from acetyl coenzyme A to glucosamine-1-phosphate (GlcN-1-P) to produce N-acetylglucosamine-1-phosphate (GlcNAc-1-P), which is converted into UDP-GlcNAc by the transfer of uridine 5-monophosphate (from uridine 5-triphosphate), a reaction catalyzed by the N-terminal domain.
  Evidence for the pathway: by sequence model
